Organism: Drosophila melanogaster

Steps:

Step 1. D inhibits WTS
WTS [cytosol] + D (dachs) [cytosol] → WTS [cytosol] + D (dachs) [plasma membrane]
In the absence of the transmembrane cadherin Fat (FT), the unconventional myosin Dachs (D) accumulates at the plasma membrane where it has access to and inhibits Warts (WTS) kinase.
PMID: 16980976

Genes (sub-pathways included) (6): dachs, hth, sd, tsh, wts, yki

These steps make up the pathway: DS ligand not bound to FT receptor
Reactome R-DME-390178

Part of: Hippo/Warts pathway
Sub-pathways:
- Transcriptional activation by YKI

Spatzle (SPZ) dimer binding leads to Toll (TL) receptor homodimerisation and activation.
PMID: 17318211